MNXR153491: FADOX

Reaction: FADH2 (MNXM1105762) + 2 H(+) (MNXM1) + menaquinone-6 (MNXM727389) = FAD (MNXM1364149) + menaquinol-6 (MNXM7517)
Mass and charge balanced.
Compounds:
- FADH2 (MNXM1105762; chebi:58307), C27H33N9O15P2, charge -2, SMILES CC1=CC2=C(C=C1C)N(C[C@H](O)[C@H](O)[C@H](O)COP(=O)([O-])OP(=O)([O-])OC[C@H]1O[C@@H](N3C=NC4=C3N=CN=C4N)[C@H](O)[C@@H]1O)C1=C(N2)C(=O)NC(=O)N1
- H(+) (MNXM1; mnx:PROTON), H, charge 1, SMILES [H+]
- menaquinone-6 (MNXM727389; metacycM:CPD-9724), C41H56O2, charge 0, SMILES CC(C)=CCC/C(C)=C/CC/C(C)=C/CC/C(C)=C/CC/C(C)=C/CC/C(C)=C/CC1=C(C)C(=O)C2=C(C=CC=C2)C1=O
- FAD (MNXM1364149; chebi:57692), C27H33N9O15P2, charge 0, SMILES CC1=CC2=C(C=C1C)N(C[C@H](O)[C@H](O)[C@H](O)COP(=O)(O)OP(=O)(O)OC[C@H]1O[C@@H](N3C=NC4=C3N=CN=C4N)[C@H](O)[C@@H]1O)C1=NC(=O)NC(=O)C1=N2
- menaquinol-6 (MNXM7517; chebi:84536), C41H58O2, charge 0, SMILES CC(C)=CCC/C(C)=C/CC/C(C)=C/CC/C(C)=C/CC/C(C)=C/CC/C(C)=C/CC1=C(C)C(O)=C2C=CC=CC2=C1O

The same reaction in each source database:
- ModelSEED rxn10981 (FADOX): FADH2 + Menaquinone6 = FAD + Menaquinol6
